ZK 216348
Homo sapiens, Comparative Toxicogenomics Database, MeSH C481822

ZK 216348 binds to protein:
- NR3C1, NR3C2, PGR (PMID 14694204)
